Ingenuity Pathway Analysis (IPA) for Jab1/COPS5 regulation network in cancer
Jab1/COPS5 as a Novel Biomarker for Diagnosis, Prognosis, Therapy Prediction and Therapeutic Tools for Human Cancer. Guohong Liu, et al. Front Pharmacol. 2018;9:135. PMC5835092, F3

Ingenuity Pathway Analysis (IPA) for Jab1/COPS5 regulation network in cancer. Jab1/COPS5 is a multiple protein and plays an essential role in tumorigenesis. In this case we showed the predicted expression level of other genes in the regulation network in response to increased measured level of let-7 based on the IPA database. The color of each gene represents the corresponding expression level. Light-red means activation and light-blue means inhibition, while red means increased measurement and green means decreased measurement.

Possible Homo sapiens genes, matched automatically to the figure's text: SMAD4, SMAD7, JUN, TXN, COPS5, CTNNB1, NFKBIA, IL6, EGFR, NCOR1, STAT3, TP53, BCL3, PTEN, HIF1A, NFKB1, BCL2, MIF
